One subsystem of Ponce-de-Léon2013 - Genome scale metabolic model for Blattabacterium cuenoti (iMP240) (BioModels MODEL1311070000), a genome-scale metabolic model of Blattabacterium cuenoti: 4 reactions and 6 genes.

1. Glycine Cleavage System, EC 1.4.4.2, 2.1.2.10, 1.8.1.4
   Glycine_C2H5NO2 + Nicotinamide adenine dinucleotide_C21H26N7O14P2 + 5,6,7,8-Tetrahydrofolate_C19H21N7O6 <-> CO2_CO2 + 5,10-Methylenetetrahydrofolate_C20H21N7O6 + Nicotinamide adenine dinucleotide - reduced_C21H27N7O14P2 + Ammonium_H4N  (cytosol)
   Genes: BLBBGE_147 and BLBBGE_616 and BLBBGE_188 and BLBBGE_418

2. methylenetetrahydrofolate dehydrogenase (NADP), EC 1.5.1.5
   5,10-Methylenetetrahydrofolate_C20H21N7O6 + Nicotinamide adenine dinucleotide phosphate_C21H25N7O17P3 <-> 5,10-Methenyltetrahydrofolate_C20H20N7O6 + Nicotinamide adenine dinucleotide phosphate - reduced_C21H26N7O17P3  (cytosol)
   Genes: BLBBGE_442

3. methenyltetrahydrofolate cyclohydrolase, EC 3.5.4.9
   H2O_H2O + 5,10-Methenyltetrahydrofolate_C20H20N7O6 <-> 10-Formyltetrahydrofolate_C20H21N7O7 + H+_H  (cytosol)
   Genes: BLBBGE_442

4. 5,10-methylenetetrahydrofolate reductase (NADH), EC 1.5.1.20
   2 H+_H + 5,10-Methylenetetrahydrofolate_C20H21N7O6 + Nicotinamide adenine dinucleotide - reduced_C21H27N7O14P2 <-> 5-Methyltetrahydrofolate_C20H24N7O6 + Nicotinamide adenine dinucleotide_C21H26N7O14P2  (cytosol)
   Genes: BLBBGE_445

Subsystem: Folate Metabolism